EC 4.2.3.23: germacrene-A synthase (BRENDA)
Reaction: (2E,6E)-farnesyl diphosphate = (+)-(R)-gemacrene A + diphosphate
Class: Lyases > Carbon-oxygen lyases > Acting on phosphates
Synonyms: (+)-(10R)-germacrene A synthase, (+)-germacrene A synthase, FENS, GAS, GASlo, GASsh, germacrene A synthase, germacrene A synthase 1, germacrene A synthase 2, guaiadiene synthase, NS1, Sc1, sesquiterpene cyclase, sesquiterpene synthase
BRENDA pathways: sesquiterpene lactone biosynthesis
KEGG pathways: Biosynthesis of secondary metabolites; Sesquiterpenoid and triterpenoid biosynthesis
MetaCyc pathways: costunolide biosynthesis; delta-guaiene biosynthesis; germacrene biosynthesis

Bertea, C.M.; Voster, A.; Verstappen, F.W.; Maffei, M.; Beekwilder, J.; Bouwmeester, H.J. Isoprenoid biosynthesis in Artemisia annua: cloning and heterologous expression of a germacrene A synthase from a glandular trichome cDNA library (2006), Arch. Biochem. Biophys., 448, 3-12.
Organisms: Artemisia annua
Protein: GAS (Q1PDD2)
Natural substrates and products: 2-trans,6-trans-farnesyl diphosphate -> (+)-(10R)-germacrene A + diphosphate; (+)-germacrene A synthesis is a step in isoprenoid biosynthesis, overview
Substrates and products: 2-trans,6-trans-farnesyl diphosphate -> (+)-(10R)-germacrene A + diphosphate (product: GC-MS product analysis)
Metals and ions: Mg2+
Source tissue: leaf; trichome
pH optimum: 7 (assay at)
Temperature optimum: 30 °C (assay at)
Cloning: cloning from a constructed glandular trichome cDNA library, DNA and amino acid sequence determination and analysis, phylogenetic analysis, functional expression in Escherichia coli strain BL21-DE3-RIL

Chang, Y.J.; Jin, J.; Nam, H.Y.; Kim, S.U. Point mutation of (+)-germacrene A synthase from Ixeris dentata (2005), Biotechnol. Lett., 27, 285-288.
Organisms: Ixeridium dentatum
Protein: ISC1 (Q6YN71)
Natural substrates and products: 2-trans,6-trans-farnesyl diphosphate -> (+)-(10R)-germacrene A + diphosphate
Substrates and products: 2-trans,6-trans-farnesyl diphosphate -> (+)-(10R)-germacrene A + diphosphate (product: GC-MS product analysis)
Metals and ions: Mg2+
Inhibitors (-): EDTA
KM: 0.0047 mM for 2-trans,6-trans-farnesyl diphosphate (pH 7.0, 25°C, recombinant mutant T433A); 0.0076 mM for 2-trans,6-trans-farnesyl diphosphate (pH 7.0, 25°C, recombinant mutant T433A/A435T); 0.0106 mM for 2-trans,6-trans-farnesyl diphosphate (pH 7.0, 25°C, recombinant mutant S434A); 0.011 mM for 2-trans,6-trans-farnesyl diphosphate (pH 7.0, 25°C, recombinant wild-type enzyme); 0.0251 mM for 2-trans,6-trans-farnesyl diphosphate (pH 7.0, 25°C, recombinant mutant A435T)
kcat: 0.00035 s-1 for 2-trans,6-trans-farnesyl diphosphate (pH 7.0, 25°C, recombinant mutant T433A); 0.00037 s-1 for 2-trans,6-trans-farnesyl diphosphate (pH 7.0, 25°C, recombinant mutant T433A/A435T); 0.016 s-1 for 2-trans,6-trans-farnesyl diphosphate (pH 7.0, 25°C, recombinant wild-type enzyme); 0.017 s-1 for 2-trans,6-trans-farnesyl diphosphate (pH 7.0, 25°C, recombinant mutant S434A); 0.044 s-1 for 2-trans,6-trans-farnesyl diphosphate (pH 7.0, 25°C, recombinant mutant A435T)
Variants: A435T (site-directed mutagenesis, altered kinetics but similar activity compared to the wild-type enzyme); S434A (site-directed mutagenesis, activity and kinetics similar to the wild-type enzyme); S434T/A435T (site-directed mutagenesis, inactive mutant); T433A (site-directed mutagenesis, altered kinetics and reduced activity compared to the wild-type enzyme); T433A/A435T (site-directed mutagenesis, altered kinetics and reduced activity compared to the wild-type enzyme); T433A/S434A (site-directed mutagenesis, inactive mutant); T433A/S434A/A435T (site-directed mutagenesis, inactive mutant); T433A/S434T (site-directed mutagenesis, inactive mutant)
pH optimum: 7 (assay at)
Temperature optimum: 25 °C (assay at)
Cloning: expression of wild-type and mutant enzymes in bacteria
Purification: recombinant wild-type and mutant enzymes from bacteria
Names used: (+)-germacrene A synthase; GAS; guaiadiene synthase

Kim, M.Y.; Chang, Y.J.; Bang, M.H.; Baek, N.I.; Jin, J.; Lee, C.H.; Kim, S.U. cDNA isolation and characterization of (+)-germacrene A synthase from Ixeris dentata form. albiflora Hara (2005), J. Plant Biol., 48, 178-186.
Organisms: Ixeridium dentatum
Protein: formerly Ixeris albiflora
Reaction and mechanism: (2E,6E)-farnesyl diphosphate = (+)-(R)-gemacrene A + diphosphate (the catalytic site is located at the N-terminal 44 amino acid residues)
Natural substrates and products: 2-trans,6-trans-farnesyl diphosphate -> (+)-(10R)-germacrene A + diphosphate; (+)-germacrene A synthesis is the committed step in the biosynthesis of bitter sesquiterpene lactones in chicory
Substrates and products: 2-trans,6-trans-farnesyl diphosphate -> (+)-(10R)-germacrene A + diphosphate (product: reaction product analysis by GC-MS and NMR); no activity with geranyl diphosphate
KM: 11 mM for 2-trans,6-trans-farnesyl diphosphate (pH 7.5-8.0, 25°C); 14.9 mM for 2-trans,6-trans-farnesyl diphosphate (pH 7.5-8.0, 37°C)
Source tissue: leaf (expression levels decline near the onset of flowering); root
Variants: deletion of the N-terminal 44 amino acid residues leads to loss of 90% of catalytic activity
Subunits: x * 67100, DNA sequence calculation
Molecular weight: 67100 Da (x * 67100, DNA sequence calculation)
pH optimum: 7.5-8 (recombinant enzyme)
Temperature optimum: 37 °C (recombinant enzyme)
pI: 5.2 (DNA sequence calculation)
Cloning: DNA sequence determination and analysis
Purification: partially, recombinant enzyme
Names used: (+)-germacrene A synthase; GAS

Prosser, I.; Phillips, A.L.; Gittings, S.; Lewis, M.J.; Hooper, A.M.; Pickett, J.A.; Beale, M.H. (+)-(10R)-Germacrene A synthase from goldenrod, Solidago canadensis; cDNA isolation, bacterial expression and functional analysis (2002), Phytochemistry, 60, 691-702.
Organisms: Solidago canadensis
Protein: 1 (Q9AR67)
Natural substrates and products: 2-trans,6-trans-farnesyl diphosphate -> (+)-(10R)-germacrene A + diphosphate (product: 98% of total product is (+)-(10R)-germacrene A, 2% is alpha-humulene in feeding experiments in vivo); sesquiterpene hydrocarbon profile of leaf extracts, overview
Substrates and products: 2-trans,6-trans-farnesyl diphosphate -> (+)-(10R)-germacrene A + diphosphate (product: chiral GC-MS product analysis)
Metals and ions: Mg2+
KM: 0.0025 mM for 2-trans,6-trans-farnesyl diphosphate (pH 7.0, 25°C, recombinant enzyme)
Source tissue: leaf
Subunits: x * 64700, about, DNA sequence calculation; molecular modeling, structure analysis, enzyme contains the conserved motif DDXXD/E
Molecular weight: 64700 Da (x * 64700, about, DNA sequence calculation)
pH optimum: 7 (assay at)
Temperature optimum: 25 °C (assay at)
Stability: glycerol stabilizes the enzyme
Cloning: DNA library construction, phage display, DNA and amino acid sequence determination and analysis, functional expression in Escherichia coli as N-terminal thioredoxin fusion protein
Purification: recombinant thioredoxin fusion enzyme from Escherichia coli by nickel chelate affinity chromatography
Names used: (+)-(10R)-germacrene A synthase; Sc1; sesquiterpene synthase

de Kraker, J.W.; Franssen, M.C.; de Groot, A.; Konig, W.A.; Bouwmeester, H.J. (+)-Germacrene A biosynthesis. The committed step in the biosynthesis of bitter sesquiterpene lactones in chicory (1998), Plant Physiol., 117, 1381-1392.
Organisms: Cichorium intybus
Natural substrates and products: 2-trans,6-trans-farnesyl diphosphate -> (+)-(10R)-germacrene A + diphosphate (the product germacerene A is released after reaction to be further processing by oxidations and/or glucosylations and cyclization by a germacrane cyclase); (+)-germacrene A synthesis is the committed step in the biosynthesis of bitter sesquiterpene lactones in chicory
Substrates and products: 2-trans,6-trans-farnesyl diphosphate -> (+)-(10R)-germacrene A + diphosphate (product: reaction product solubilization and analysis in pentane, determination of germacrene A configuration)
Metals and ions: Mg2+ (required)
Activators (+): Tween 20 (at 0.1%, activates the enzyme by 5fold)
KM: 0.0066 mM for 2-trans,6-trans-farnesyl diphosphate (pH 7.0, 30°C)
Specific activity: 6.24 µmol/min/mg (purified enzyme)
Localisation: cytosol
Source tissue: leaf; root (high enzyme activity)
Subunits: monomer (1 * 56000, about, SDS-PAGE)
Molecular weight: 54000 Da (gel filtration); 56000 Da (1 * 56000, about, SDS-PAGE)
pH optimum: 6.7 (about, broad optimum)
pH range: 5.1-7.3 (half maximal activities at pH 5.1 and pH 7.3)
Temperature optimum: 30 °C (assay at)
Storage: -80°C, partially purified root enzyme, in 15 mM MOPS, pH 7.0, 10 mM MgCl2, 2 mM DTT, 30% v/v glycerol, stable for several months
Purification: 201fold from roots by anion exchange and dye-ligand affinity chromatography
Names used: (+)-germacrene A synthase; sesquiterpene cyclase

Bouwmeester, H.J.; Kodde, J.; Verstappen, F.W.; Altug, I.G.; de Kraker, J.W.; Wallaart, T.E. Isolation and characterization of two germacrene A synthase cDNA clones from chicory (2002), Plant Physiol., 129, 134-144.
Organisms: Cichorium intybus
Protein: Q8LSC2, Q8LSC3 (Q8LSC2: short enzyme form, mRNA; 2 isozymes encoded by 2 different genes; Q8LSC3: long enzyme form, mRNA; 2 isozymes encoded by 2 different genes)
Reaction and mechanism: (2E,6E)-farnesyl diphosphate = (+)-(R)-gemacrene A + diphosphate (structure modeling and reaction mechanism, overview)
Natural substrates and products: 2-trans,6-trans-farnesyl diphosphate -> (+)-(10R)-germacrene A + diphosphate; (+)-germacrene A synthesis is the committed step in the biosynthesis of bitter sesquiterpene lactones in chicory
KM: 0.0032 mM for 2-trans,6-trans-farnesyl diphosphate (pH 7.0, 30°C); 0.0069 mM for 2-trans,6-trans-farnesyl diphosphate (pH 7.0, 30°C)
Source tissue: leaf (head leaves, very low expression in green leaves); both isozymes are expressed in all tissues but in varying levels, overview; nearly no expression of the short isozyme in head leaves and in green leaves, both isozymes are expressed in all tissues but in varying levels, overview; seedling (normal and etiolated); shoot (head core tissue); taproot (especially in outer tissue, highest expression level of the long isozyme); taproot (highest expression level of the short isozyme in outer and inner tissues)
Subunits: isozyme primary sequence and three-dimensional structure modeling
pH optimum: 6.8; 7
Cloning: DNA and amino acid sequence determination and analysis, phylogenetic analysis, expression in Escherichia coli
Purification: recombinant long isozyme from Escherichia coli, native isozyme partially from chicory heads by anion exchange chromatography; recombinant short isozyme from Escherichia coli, native isozyme partially from chicory heads by anion exchange chromatography
Names used: GASlo; GASsh; germacrene A synthase

Ren, J.; Liu, Y.; Yang, L.; Ni, R.; You, S. Molecular cloning and bacterial expression of germacrene A synthase cDNA from Crepidiastrum sonchifolium (2006), Chem. Res. Chin. Univ., 22, 606-611.
Organisms: Crepidiastrum sonchifolium
Protein: A7RA92
Subunits: x * 64500, calculated. x * 80000, SDS-PAGE of recombinant N-terminal thioredoxin fusion protein
Molecular weight: 64500 Da (x * 64500, calculated. x * 80000, SDS-PAGE of recombinant N-terminal thioredoxin fusion protein); 80000 Da (x * 64500, calculated. x * 80000, SDS-PAGE of recombinant N-terminal thioredoxin fusion protein)
pI: 5 (calculated)
Cloning: expression in Escherichia coli, N-terminal thioredoxin fusion protein

Agger, S.A.; Lopez-Gallego, F.; Hoye, T.R.; Schmidt-Dannert, C. Identification of sesquiterpene synthases from Nostoc punctiforme PCC 73102 and Nostoc sp. strain PCC 7120 (2008), J. Bacteriol., 190, 6084-6096.
Organisms: Nostoc sp., Nostoc sp. PCC 712
Protein: strain PCC 7120, previously Anabaena sp. [Nostoc sp.]
Natural substrates and products: 2-trans,6-trans-farnesyl diphosphate -> (+)-(10R)-germacrene A + diphosphate [Nostoc sp., Nostoc sp. PCC 712]
Cofactors: NADPH (assay at) [Nostoc sp.]
Metals and ions: Mg2+ (enzyme requires Mg2+ for catalysis, Mg2+ ions bind to two metal-binding motifs that are conserved among all terpene synthases) [Nostoc sp.]
KM: 0.0034 mM for 2-trans,6-trans-farnesyl diphosphate (in 10 mM Tris-HCl, 10 mM MgCl2, 1 mM mercaptoethanol) [Nostoc sp.]
kcat: 4.4 s-1 for 2-trans,6-trans-farnesyl diphosphate (determined by incubating purified enzyme with various concentrations of 1 to 100 microM 2-trans,6-trans-farnesyl diphosphate) [Nostoc sp.]
pH optimum: 8 (assay at) [Nostoc sp.]
Cloning: NS1 is overexpressed at high levels in Escherichia coli. The gene encoding NS1 is flanked by an ORF encoding a putative cytochrome P450 monooxygenase [Nostoc sp.]
Purification: cell debris is cleared by centrifugation and the cleared protein extract is used to purify proteins by metal-affinity chromatography [Nostoc sp.]
Names used: germacrene A synthase [Nostoc sp.]; NS1 (sesquiterpene synthase) [Nostoc sp.]

Goepfert, J.C.; Macnevin, G.; Ro, D.K.; Spring, O. Identification, functional characterization and developmental regulation of sesquiterpene synthases from sunflower capitate glandular trichomes (2009), BMC Plant Biol., 9, 86.
Organisms: Helianthus annuus
Protein: GAS2 (B0FGA9), GAS1 (Q4U3F7)
Substrates and products: (2E,6E)-farnesyl diphosphate -> germacrene A + diphosphate
Inhibitors (-): farnesyl diphosphate (substrate inhibition above 0.0025 mM)
KM: 0.00074 mM for (2E,6E)-farnesyl diphosphate; 0.00082 mM for (2E,6E)-farnesyl diphosphate; 0.00106 mM for (2E,6E)-farnesyl diphosphate (thioredoxin-fusion protein)
Source tissue: root; trichome
Subunits: x * 64200, calculated; x * 64400, calculated
Molecular weight: 64200 Da (x * 64200, calculated); 64400 Da (x * 64400, calculated)
pH optimum: 7.5; 7.7
Cloning: thioredoxin-fusion protein expressed in Escherichia coli
Purification: Ni-NTA affinity chromatography
Names used: germacrene A synthase 1; germacrene A synthase 2

Agger, S.; Lopez-Gallego, F.; Schmidt-Dannert, C. Diversity of sesquiterpene synthases in the basidiomycete Coprinus cinereus (2009), Mol. Microbiol., 72, 1181-1195.
Organisms: Coprinopsis cinerea, Coprinopsis cinerea ATCC MYA-4618
Substrates and products: (2E,6E)-farnesyl diphosphate -> germacrene A + diphosphate [Coprinopsis cinerea, Coprinopsis cinerea ATCC MYA-4618]
Cloning: expressed in Escherichia coli [Coprinopsis cinerea]
Names used: germacrene A synthase [Coprinopsis cinerea]

Majdi, M.; Liu, Q.; Karimzadeh, G.; Malboobi, M.A.; Beekwilder, J.; Cankar, K.; Vos, R.; Todorovic, S.; Simonovic, A.; Bouwmeester, H. Biosynthesis and localization of parthenolide in glandular trichomes of feverfew (Tanacetum parthenium L. Schulz Bip.) (2011), Phytochemistry, 72, 1739-1750.
Organisms: Tanacetum parthenium, Tanacetum parthenium L. Schulz Bip.
Protein: GAS (F8UL80) [Tanacetum parthenium, Tanacetum parthenium L. Schulz Bip.]
Substrates and products: (2E,6E)-farnesyl diphosphate -> (+)-(R)-germacrene A + diphosphate (product: in GC-MS analysis, beta-elemene is identified as product. beta-Elemene is the Cope rearrangement product of germacrene A that is formed upon injection into the hot injection port of the GC-MS) [Tanacetum parthenium, Tanacetum parthenium L. Schulz Bip.]
Source tissue: flower (GAS expression in flowers is more than 4fold higher than in leaves and 25fold higher than in stems. In flowers the highest expression wais observed in the biosynthetically most active stages of flower development) [Tanacetum parthenium]; leaf (GAS expression in flowers is more than 4fold higher than in leaves and 25fold higher than in stems) [Tanacetum parthenium]; expressed in all aerial tissues, the highest expression is observed in tissues that contain high concentrations of parthenolide [Tanacetum parthenium]; stem (GAS expression in flowers is more than 4fold higher than in leaves and 25fold higher than in stems) [Tanacetum parthenium]; trichome (high expression of GAS in glandular trichomes, which also contain the highest concentration of parthenolide) [Tanacetum parthenium]
Subunits: x * 64500, calculated [Tanacetum parthenium]
Molecular weight: 64500 Da (x * 64500, calculated) [Tanacetum parthenium]
pI: 5 (calculated) [Tanacetum parthenium]
Cloning: expression in Escherichia coli [Tanacetum parthenium]
Application: analysis (in GC-MS analysis of reaction products, beta-elemene is identified as product of farnesyl diphosphate reaction. beta-Elemene is the Cope rearrangement product of germacrene A that is formedupon injection into the hot injection port of the GC-MS) [Tanacetum parthenium]
Names used: GAS [Tanacetum parthenium]

Benabdelkader, T.; Guitton, Y.; Pasquier, B.; Magnard, J.L.; Jullien, F.; Kameli, A.; Legendre, L. Functional characterization of terpene synthases and chemotypic variation in three lavender species of section Stoechas (2015), Physiol. Plant., 153, 43-57.
Organisms: Lavandula pedunculata, Lavandula viridis
Protein: GEAS (T1RRI5) [Lavandula pedunculata]; GEAS (T1RRJ6) [Lavandula viridis]
Substrates and products: (2E,6E)-farnesyl diphosphate -> germacrene A + diphosphate (product: sole product) [Lavandula pedunculata, Lavandula viridis]; no substrates: geranyl diphosphate, geranylgeranyl diphosphate [Lavandula pedunculata, Lavandula viridis]
Localisation: cytosol [Lavandula pedunculata, Lavandula viridis]
Subunits: x * 45000, SDS-PAGE [Lavandula pedunculata, Lavandula viridis]
Molecular weight: 45000 Da (x * 45000, SDS-PAGE) [Lavandula pedunculata, Lavandula viridis]
Cloning: expression in Escherichia coli [Lavandula pedunculata, Lavandula viridis]
Names used: FENS [Lavandula pedunculata, Lavandula viridis]

Nguyen, T.D.; Faraldos, J.A.; Vardakou, M.; Salmon, M.; OMaille, P.E.; Ro, D.K. Discovery of germacrene A synthases in Barnadesia spinosa The first committed step in sesquiterpene lactone biosynthesis in the basal member of the Asteraceae (2016), Biochem. Biophys. Res. Commun., 479, 622-627 .
Organisms: Barnadesia spinosa
Protein: A0A0U1XNG2, A0A0U1XRI2
Natural substrates and products: (2E,6E)-farnesyl diphosphate -> (+)-(R)-germacrene A + diphosphate
KM: 0.0078 mM for (2E,6E)-farnesyl diphosphate (isoform GAS1, at pH 7.0 and 23°C); 0.0148 mM for (2E,6E)-farnesyl diphosphate (isoform GAS2, at pH 7.0 and 23°C)
kcat: 0.13 s-1 for (2E,6E)-farnesyl diphosphate (isoform GAS1, at pH 7.0 and 23°C); 0.28 s-1 for (2E,6E)-farnesyl diphosphate (isoform GAS2, at pH 7.0 and 23°C)
kcat/KM: 17 mM-1 s-1 for (2E,6E)-farnesyl diphosphate (isoform GAS1, at pH 7.0 and 23°C); 19 mM-1 s-1 for (2E,6E)-farnesyl diphosphate (isoform GAS2, at pH 7.0 and 23°C)
Subunits: x * 66500, calculated from amino acid sequence; x * 64100, calculated from amino acid sequence
Cloning: expressed in Saccharomyces cerevisiae EPY300 cells
Names used: GAS1 (isoform); GAS2 (isoform)

Pazouki, L.; Memari, H.R.; Kaennaste, A.; Bichele, R.; Niinemets, U.E. Germacrene A synthase in yarrow (Achillea millefolium) is an enzyme with mixed substrate specificity gene cloning, functional characterization and expression analysis (2015), Front. Plant Sci., 6, 111 .
Organisms: Achillea millefolium
Natural substrates and products: (2E,6E)-farnesyl diphosphate -> (+)-(R)-germacrene A + beta-elemene + beta-selinene + alpha-selinene + diphosphate
Substrates and products: 2 neryl diphosphate -> limonene + terpinolene + 2 diphosphate; geranyl diphosphate -> myrcene + (E)-beta-ocimene + (Z)-beta-ocimene + diphosphate
Localisation: cytosol
Source tissue: flower; leaf
Subunits: x * 62000, SDS-PAGE
pI: 5.2 (calculated from amino acid sequence)
Cloning: expressed in Escherichia coli BL21(DE3) cells
Names used: GAS

Ferro, A.M.; Ramos, P.; Guerra, A.; Parreira, P.; Bras, T.; Guerreiro, O.; Jeronimo, E.; Capel, C.; Capel, J.; Yuste-Lisbona, F.J.; Duarte, M.F.; Lozano, R.; Oliveira, M.M.; Goncalves, S. Haplotype analysis of the germacrene A synthase gene and association with cynaropicrin content and biological activities in Cynara cardunculus (2018), Mol. Genet. Genomics, 293, 417-433 .
Organisms: Cynara cardunculus
Protein: I1TE91
Natural substrates and products: (2E,6E)-farnesyl diphosphate -> (+)-(R)-germacrene A + diphosphate
Source tissue: leaf
Post-translational modification: phosphoprotein
Variants: E428D (the mutation leads to gain of an ubiquitination site in position 432); K227E (the mutation leads to gain of a serine phosphorylation site in position 224); R68G (the mutation leads to loss of a predicted serine phosphorylation site in position 71); T270N (the mutation does not interfere with protein function); V181A (the mutation leads to loss of a predicted ubiquitination site in position 188)
Names used: GAS

Majdi, M.; Abdollahi, M.R.; Maroufi, A. Parthenolide accumulation and expression of genes related to parthenolide biosynthesis affected by exogenous application of methyl jasmonate and salicylic acid in Tanacetum parthenium (2015), Plant Cell Rep., 34, 1909-1918 .
Organisms: Tanacetum parthenium
Protein: GAS (F8UL80) (feverfew)
Natural substrates and products: (2E,6E)-farnesyl diphosphate -> (+)-(R)-germacrene A + diphosphate
Expression: up-regulated (the enzyme expression is upregulated after treatment with 0.1 mM methyl jasmonate (37.6fold after 24 h) and 1.0 mM salicylic acid (5.2fold after 24 h))
Names used: GAS